Glycosylphosphatidylinositol-anchor biosynthesis in Pongo abelii (Sumatran orangutan) (Pongo pygmaeus abelii)

Class: Glycolipid biosynthesis

Member: GPI-anchor transamidase, gene PIGK, UniProt Q5R6L8, EC 2.6.1.-
  a 2-acyl-6-[6-phosphoethanolamine-alpha-D-mannosyl-(1->2)-6-phosphoethanolamine-alpha-D-mannosyl-(1->6)-2-phosphoethanolamine-alpha-D-mannosyl-(1->4)-alpha-D-glucosaminyl]-1-(1-radyl,2-acyl-sn-glycero-3-phospho)-1D-myo-inositol + [protein]-C-terminal L-amino acid => [protein]-C-terminal carboxyl phosphoethanolamide-GPI(H8) + H2O [RHEA:60544]
  a 2-acyl-6-[6-phosphoethanolamine-alpha-D-mannosyl-(1->2)-alpha-D-mannosyl-(1->6)-2-phosphoethanolamine-alpha-D-mannosyl-(1->4)-alpha-D-glucosaminyl]-1-(1-radyl,2-acyl-sn-glycero-3-phospho)-1D-myo-inositol + [protein]-C-terminal L-amino acid => [protein]-C-terminal carboxyl phosphoethanolamide-GPI(H7) + H2O [RHEA:83791]
  Regulation: In the absence of proproteins substrates, exists in an inactive state with a disrupted catalytic site by an autoinhibitory loop. The binding of proprotein substrates, particularly the CSP region, to GPI-T triggers concerted conformational changes that alleviate the inhibition by the autoinhibitory loop. Meanwhile, proprotein residues near the omega- site induce the formation of a catalytic cleft for catalysis, following which the products are released and GPI-T reverts to the inactive state.
  Location: Endoplasmic reticulum membrane; Single-pass type I membrane protein
  Function: Catalytic subunit of the glycosylphosphatidylinositol-anchor (GPI-anchor) transamidase (GPI-T) complex that catalyzes the formation of the linkage between a proprotein and a GPI-anchor and participates in GPI anchored protein biosynthesis. Recognizes diverse proproteins at a C-terminal signal peptide (CSP) region that lacks consensus sequence and replaces it with a GPI-anchor via a transamidation reaction. Transamidation catalysis reaction follows a two-phase mechanism. In the acyl-enzyme phase, the carbonyl group of the proproteins's omega-site undergoes a nucleophilic attack forming an enzyme-substrate thioester bond. Followed by a general acid catalysis that allows CSP releasing, regenerating the carbonyl, and forming the acyl-enzyme intermediate. In the GPI-anchor attachment phase, the amino group of the GPI-anchor's ethanolamine phosphate, the one on third mannose (EtNP3), mediates a nucleophilic attack on the carbonyl of the acyl-enzyme intermediate, replacing the CSP, allowing GPI-anchor attachment to the omega-residue, therefore forming the product and freeing the enzyme.
  Evidence for the pathway: by similarity
Member: GPI alpha-1,4-mannosyltransferase I, catalytic subunit, gene PIGM, UniProt Q5RAH7, EC 2.4.1.-
  a 2-acyl-6-alpha-D-glucosaminyl-1-(1-radyl,2-acyl-sn-glycero-3-phospho)-1D-myo-inositol + a di-trans,poly-cis-dolichyl beta-D-mannosyl phosphate => a 2-acyl-6-(alpha-D-mannosyl-(1->4)-alpha-D-glucosaminyl)-1-(1-radyl,2-acyl-sn-glycero-3-phospho)-1D-myo-inositol + a di-trans,poly-cis-dolichyl phosphate + H(+) [RHEA:60500]
  Location: Endoplasmic reticulum membrane; Multi-pass membrane protein
  Evidence for the pathway: by similarity
Member: Phosphatidylinositol N-acetylglucosaminyltransferase subunit P, gene PIGP, UniProt Q5R946
  Location: Membrane; Multi-pass membrane protein
  Function: Part of the glycosylphosphatidylinositol-N-acetylglucosaminyltransferase (GPI-GnT) complex that catalyzes the transfer of N-acetylglucosamine from UDP-N-acetylglucosamine to phosphatidylinositol and participates in the first step of GPI biosynthesis.
  Evidence for the pathway: by similarity
